Pathway figure: Diagram showing the mechanism of Tanshinone IIA on EMT and metastasis in colorectal cancer
Paper: Tanshinone IIA Inhibits Epithelial-to-Mesenchymal Transition Through Hindering β-Arrestin1 Mediated β-Catenin Signaling Pathway in Colorectal Cancer. Qing Song, et al. Front Pharmacol. 2020;11:586616. PMC7658606, F6
Possible Homo sapiens genes, matched automatically to the figure's text: GSK3B, APC, CTNNB1, CDH2
Possible Mus musculus genes, matched automatically to the figure's text: Apc, Ctnnb1, Cdh2
